Ortholog: type VI secretion system protein ImpI
KEGG ortholog K11894
Symbol: impI, vasC

Functional classification:
KEGG Orthology (KO) > Brite Hierarchies > Protein families: signaling and cellular processes > Secretion system
Secretion system > Type VI secretion system > Imp/Vas secretion system related proteins

Genes in model organisms:
Pseudomonas aeruginosa PAO1: PA1665

Cross-references:
COG: COG3456
TC: 3.A.23.1

References:
Filloux A et al. The bacterial type VI secretion machine: yet another player for protein transport across membranes. Microbiology 154:1570-83 (2008) doi:10.1099/mic.0.2008/016840-0
Coulthurst SJ. The Type VI secretion system - a widespread and versatile cell targeting system. Res Microbiol 164:640-54 (2013) doi:10.1016/j.resmic.2013.03.017
